An enzyme class
Reactions measured:
- ATP + Carbamate <-> ADP + Carbamoyl phosphate
- ATP + Hydrogencarbonate + Holo-[carboxylase] <-> ADP + Phosphate + Carboxybiotin-carboxyl-carrier protein
- ATP + H2O + Hydrogencarbonate <-> ADP + Phosphate + CO2

EC 6.3.4.14, biotin carboxylase (SABIO-RK enzyme)
Other names: biotin-carboxyl-carrier-protein:carbon-dioxide ligase (ADP-forming); biotin carboxylase (component of acetyl CoA carboxylase)
Class: Ligases > Forming carbon-nitrogen bonds > Other carbon--nitrogen ligases